Heme synthesis

Organism: Gallus gallus
Source: Reactome R-GGA-421984; GO: heme biosynthetic process (GO:0006783)

Part of: Metabolism

Eight enzymes are involved in heme biosynthesis, four each in the mitochondria and the cytosol. The process starts in the mitochondria with the condensation of succinyl CoA (from the TCA cycle) and glycine to form 5-aminolevulinate (ALA). The next four steps take place in the cytosol. Two molecules of ALA are condensed to form the monopyrrole porphobilinogen (PBG). The next two steps convert four molecules of PBG into the cyclic tetrapyrrole uroporphyringen III, which is then decarboxylated into coproporphyrinogen III. The last three steps occur in the mitochondria and involve modifications to the tetrapyrrole side chains and finally, insertion of iron. In addition to these synthetic steps, a spontaneous cytosolic reaction allows the formation of uroporphyringen I which is then enzymatically decarboxylated to coproporphyrinogen I, which cannot be metabolized further.
Two heme biosynthetic processes can be distinguished in vivo: one confined to immature erythroid cells that provides the large amount of heme needed for hemoglobin, and a ubiquitous one that provides the variable amounts of heme needed for cytochrome P450 enzymes (Riddle et al. 1989). The two processes differ most significantly at their first step, the condensation of succinyl CoA and glycine catalyzed by delta-aminolevulinate synthase, and its regulation.
Evidence (PubMed): 19764719

Steps in order:

1. Synthesis of ALAS2 nascent polypeptide (gene expression)
ALAS2 protein is synthesized at high levels in erythroid precursor cells to meet these cells' need for heme synthesis (Watanabe et al. 1983).
Product: HEM0_CHICK (ALAS2)
Location: cytosol
Evidence (PubMed): 6870861
Leads to: step 2

2. Mitochondrial uptake and processing of ALAS2
Comparison of ALAS2 protein translated in vitro with that recovered from mitochondria has shown that in the course of becoming localized to the mitochondrion, the nascent ALAS2 polypeptide is shortened (Watanabe et al. 1983), though the annotated loss of 18 aminoterminal residues is an inference from analysis of the predicted ALAS2 amino acid sequence. By analogy to a bacterial ALAS protein whose three-dimensional structure is known (Astner et al. 2005), the active form of chicken ALAS2 is inferred to be a complex of two ALAS1 protein molecules, each bound to a molecule of pyridoxal phosphate. The order of proteolytic processing, cofactor binding, and protein-protein binding to form the active enzyme complex is unknown.
Reaction: 2 HEM0_CHICK (ALAS2) [cytosol] -> ALAS2 dimer [mitochondrial matrix]
Where:
  ALAS2 dimer = complex of 2 PXLP-K323-ALAS2
  PXLP-K323-ALAS2: with N6-pyridoxal phosphate-L-lysine at 323
Evidence (PubMed): 6870861, 16121195
Leads to: step 5

3. Synthesis of ALAS1 nascent polypeptide (gene expression)
Expression of ALAS1, the ubiquitous form of delta-aminolevulinate synthase, is positively regulated at the transcriptional level by steroids such as etiocholanolone and negatively regulated at the level of translation by hemin (Sassa and Granick 1970).
Product: HEM1_CHICK (ALAS1)
Location: cytosol
Activated by: etiocholanolone [nucleoplasm]
Inhibitors (-): hemin
Where:
  etiocholanolone = 3alpha-hydroxy-5beta-androstan-17-one
Evidence (PubMed): 4108609
Leads to: step 4

4. Mitochondrial uptake and processing of ALAS1
Comparison of ALAS1 protein translated in vitro with that recovered from mitochondria has shown that in the course of becoming localized to the mitochondrion, the nascent ALAS1 polypeptide is shortened (Watanabe et al. 1983), though the annotated loss of 56 aminoterminal residues is an inference from analysis of the predicted ALAS1 amino acid sequence. By analogy to a bacterial ALAS protein whose three-dimensional structure is known (Astner et al. 2005), the active form of chicken ALAS1 is inferred to be a complex of two ALAS1 protein molecules, each bound to a molecule of pyridoxal phosphate. The order of proteolytic processing, cofactor binding, and protein-protein binding to form the active enzyme complex is unknown.
Reaction: 2 HEM1_CHICK (ALAS1) [cytosol] -> ALAS1 dimer [mitochondrial matrix]
Where:
  ALAS1 dimer = complex of 2 PXLP-K440-ALAS1
  PXLP-K440-ALAS1: with N6-pyridoxal phosphate-L-lysine at 440
Evidence (PubMed): 6870861, 16121195
Leads to: step 5

5. succinyl-CoA + glycine => delta-aminolevulinate + CoA SH + CO2
Mitochondrial ALAS (delta-aminolevulinate synthase) catalyzes the reaction of succinyl-CoA and glycine to form delta-aminolevulinate, CoA SH and CO2. ALAS occurs in two isoforms. ALAS1 is widely expressed in the body though particularly abundant is liver. its expression can be induced by steroids and other substrates of cytochrome P450-mediated reactions, and repressed by hemin. ALAS2 is expressed at high levels in erythroid precursor cells. Both ALAS1 and ALAS2 are active as dimers, with each subunit polypeptide bound to a molecule of pyridoxal phosphate. The two proteins are encoded by separate genes; cDNAs corresponding to both have been cloned (Riddle et al. 1989).
Reaction: SUCC-CoA + Gly -> dALA + CoA + CO2
Location: mitochondrial matrix
Catalysed by: ALAS dimer, 5-aminolevulinate synthase activity (EC 2.3.1.37)
Where:
  SUCC-CoA = succinyl-CoA(5-)
  Gly = glycine zwitterion
  dALA = 5-ammoniolevulinate
  CoA = coenzyme A(4-)
  ALAS dimer = any of ALAS1 dimer, ALAS2 dimer
Evidence (PubMed): 2915978
Leads to: step 6

6. Transport of delta-aminolevulinate from the mitochondrial matrix to the cytosol
Delta-aminolevulinate is transported from the mitochondrial matrix to the cytosol. The transporter that enables it to cross the inner mitochondrial membrane is unknown (Rebeiz et al. 1996).This is a black box event, since we know the 5ALA translocates from cytosol to the mitochondria but more detailed evidences should be provided.
Reaction: dALA [mitochondrial matrix] -> dALA [cytosol]
Evidence (PubMed): 21238504, 8809089
Leads to: step 7

7. 2 delta-aminolevulinate => porphobilinogen + 2 H2O
Cytosolic ALAD (delta-aminolevulinate dehydratase) catalyzes the reaction of two molecules of delta-aminolevulinate to form porphobilinogen plus two molecules of water. Chicken ALAD is known only as the inferred product of a gene discovered by analysis of the chicken genomic DNA sequence. Its formation of an octamer with eight zinc ions and its catalytic activity are inferred from the properties of its better-studied human counterpart.
Reaction: 2 dALA -> PBG + 2 H2O
Location: cytosol
Catalysed by: ALAD octamer, porphobilinogen synthase activity (EC 4.2.1.24)
Where:
  PBG = porphobilinogen(1-)
  ALAD octamer = complex of 8 ALAD (Unknown), 8 Zn2+
Leads to: step 8

8. 4 porphobilinogen + H2O => hydroxymethylbilane + 4 NH3
Cytosolic HMBS (hydroxymethylbilane synthase) catalyzes the reaction of four molecules of porphobilinogen and one of H2O to form hydroxymethylbilane and four molecules of NH3. Chicken HMBS is known only as the inferred product of a gene discovered by analysis of the chicken genomic DNA sequence. Its requirement for dipyrromethane as a cofactor and its catalytic activity are inferred from the properties of its better-studied human counterpart.
Reaction: 4 PBG + H2O -> 4 NH3 + HMBL
Location: cytosol
Catalysed by: HMBS holoenzyme, hydroxymethylbilane synthase activity (EC 2.5.1.61)
Where:
  HMBL = preuroporphyrinogen(8-)
  HMBS holoenzyme = complex of HMBS (Unknown), DIPY
  DIPY = dipyrromethane
Leads to: step 16, step 9

9. hydroxymethylbilane => uroporphyrinogen III + H2O
Cytosolic UROS (uroporphyrinogen III synthase) catalyzes the reaction of hydroxymethylbilane to form uroporphyrinogen III and H2O. Chicken UROS is known only as the inferred product of a gene discovered by analysis of the chicken genomic DNA sequence. Its catalytic activity is inferred from the properties of its better-studied human counterpart.
Reaction: HMBL -> H2O + URO3
Location: cytosol
Catalysed by: UROS (Unknown), uroporphyrinogen-III synthase activity (EC 4.2.1.75)
Where:
  URO3 = uroporphyrinogen III(8-)
Leads to: step 10

10. uroporphyrinogen III => coproporphyrinogen III + 4 CO2
Cytosolic UROD (uroporphyrinogen decarboxylase) catalyzes the reaction of uroporphyrinogen III to form coproporphyrinogen III and four molecules of CO2. Chicken UROD is known only as the inferred product of a gene discovered by analysis of the chicken genomic DNA sequence. Its dimerization to form an active enzyme and its catalytic activity are inferred from the properties of its better-studied human counterpart.
Reaction: URO3 -> 4 CO2 + COPRO3
Location: cytosol
Catalysed by: UROD dimer, uroporphyrinogen decarboxylase activity (EC 4.1.1.37)
Where:
  COPRO3 = coproporphyrinogen III(4-)
  UROD dimer = complex of 2 UROD (Unknown)
Evidence (PubMed): 17360334
Leads to: step 15, step 11

11. coproporphyrinogen III + 2 O2 => protoporphyrinogen IX + 2 H2O2 + 2 CO2
CPOX (coproporphyrinogen III oxidase) localized in the mitochondrial intermembrane space catalyzes the reaction of coproporphyrinogen III with two molecules of O2 to form protoporphyrinogen IX, rwo molecules of H2O2, and two molecules of CO2. Chicken CPOX is known only as the inferred product of a gene discovered by analysis of the chicken genomic DNA sequence. Its subcellular location, dimerization to form an active enzyme, and catalytic activity are inferred from the properties of its better-studied human counterpart.
Reaction: COPRO3 + 2 O2 -> 2 H2O2 + PPGEN9 + 2 CO2
Location: mitochondrial intermembrane space
Catalysed by: CPOX dimer, coproporphyrinogen oxidase activity (EC 1.3.3.3)
Where:
  PPGEN9 = protoporphyrinogen(2-)
  CPOX dimer = complex of 2 CPOX (Unknown)
Leads to: step 12

12. 2 protoporphyrinogen IX + 3 O2 => 2 protoporphyrin IX + 6 H2O
PPOX dimer in the mitochondrial intermembrane space catalyzes the reaction of two molecules of protoporphyrinogen IX and three of oxygen to form two molecules of protoporphyrin IX and sx of water. While the process of heme biosynthesis, including this reaction, is believed to be well conserved among vertebrates, no chicken gene capable of encoding a PPOX homologue has yet been discovered, and this reaction and all of the properties of chicken PPOX enzyme are inferred from those of their better-studied human counterparts.
Reaction: 3 O2 + 2 PPGEN9 -> 2 PRIN9 + 6 H2O
Location: mitochondrial intermembrane space
Catalysed by: PPOX dimer, protoporphyrinogen oxidase activity, oxygen as acceptor (EC 1.3.3.4)
Where:
  PRIN9 = protoporphyrin(2-)
  PPOX dimer = complex of FAD, 2 protoporphyrinogen oxidase
Leads to: step 13

13. Transport of protoporphyrin IX from the mitochondrial intermembrane space into the mitochondrial matrix
Protoporphyrin IX is transported from the mitochondrial intermembrane space into the mitochondrial matrix. The transporter that enables it to cross the inner mitochondrial membrane is unknown (Lin et al.2013).
Reaction: PRIN9 [mitochondrial intermembrane space] -> PRIN9 [mitochondrial matrix]
Evidence (PubMed): 23954234
Leads to: step 14

14. protoporphyrin IX + Fe++ => heme + 2 H+
FECH (ferrochelatase) in the mitochondrial matrix catalyzes the reaction of protoporphyrin IX and ferrous iron to form heme, releasing two H+. The active form of FECH is a dimer with one iron-sulfur cluster bound per monomer (Day et al. 1998).
Reaction: PRIN9 + Fe2+ -> heme + 2 H+
Location: mitochondrial matrix
Catalysed by: FECH dimer, protoporphyrin ferrochelatase activity (EC 4.98.1.1)
Where:
  heme = ferroheme b(2-)
  FECH dimer = complex of 2 2Fe-2S Cluster, 2 FECH
Evidence (PubMed): 9808757

15. Translocation of coproporphyrinogen III from the cytosol to the mitochondrial intermembrane space
Coproporpyrinogen III enters the mitochondrial intermembrane space from the cytosol. It is not known whether this process is facilitated by a transporter (Anderson et al.2001, Philips et al.2007).
Reaction: COPRO3 [cytosol] -> COPRO3 [mitochondrial intermembrane space]
Evidence (PubMed): 17360334

16. hydroxymethylbilane => uroporphyrinogen I + H2O
Cytosolic hydroxymethylbilane reacts spontaneously to form uroporphyrinogen I and H2O. The existence of this reaction in chickens is inferred from studies of heme biosynthesis in humans.
Reaction: HMBL -> H2O + URO1
Location: cytosol
Where:
  URO1 = uroporphyrinogen I(8-)
Leads to: step 17

17. uroporphyrinogen I => coproporphyrinogen I + 4 CO2
Cytosolic UROD (uroporphyrinogen decarboxylase) catalyzes the reaction of uroporphyrinogen I to form coproporphyrinogen I and four molecules of CO2. Chicken UROD is known only as the inferred product of a gene discovered by analysis of the chicken genomic DNA sequence. Its dimerization to form an active enzyme and its catalytic activity are inferred from the properties of its better-studied human counterpart.
Reaction: URO1 -> 4 CO2 + COPRO1
Location: cytosol
Catalysed by: UROD dimer, uroporphyrinogen decarboxylase activity (EC 4.1.1.37)
Where:
  COPRO1 = coproporphyrinogen I(4-)

Genes (4): ALAS1, ALAS2, FECH, Unknown